Organism: Yersinia pestis

Member: Lipoprotein signal peptidase, gene lspA (YPO0476), UniProt Q8ZIL9, EC 3.4.23.36
  Release of signal peptides from bacterial membrane prolipoproteins. Hydrolyzes -Xaa-Yaa-Zaa-|-(S,diacylglyceryl)Cys-, in which Xaa is hydrophobic (preferably Leu), and Yaa (Ala or Ser) and Zaa (Gly or Ala) have small, neutral side chains.
  Location: Cell inner membrane; Multi-pass membrane protein
  Evidence for the pathway: by sequence model

Pathway: lipoprotein biosynthesis (signal peptide cleavage) (protein modification) in Yersinia pestis.
